Cofactor and Prosthetic Group Biosynthesis in Escherichia coli O127:H6 str. E2348/69 (part 1 of 2)
Subsystem of iE2348C_1286, a genome-scale metabolic model of Escherichia coli O127:H6 str. E2348/69. It holds 226 reactions and 179 genes.

1. Acyl-carrier protein synthase (ACPS1), EC 2.7.8.7
   Apoprotein + CoA → Acyl carrier protein + H+ + Adenosine 3',5'-bisphosphate  (cytosol)
   Genes: E2348C_RS19945 or acpS [E2348C_RS15215]

2. 4-amino-4-deoxychorismate synthase (ADCS), EC 2.6.1.85
   Chorismate + L-Glutamine → 4-amino-4-deoxychorismate + L-Glutamate  (cytosol)
   Genes: E2348C_RS19385 and pabB [E2348C_RS10340]

3. 4-aminobenzoate synthase (ADCL), EC 4.1.3.38
   4-amino-4-deoxychorismate → 4-Aminobenzoate + H+ + Pyruvate  (cytosol)
   Genes: E2348C_RS06335

4. Dihydropteroate synthase (DHPS2), EC 2.5.1.15
   4-Aminobenzoate + 6-hydroxymethyl-dihydropterin pyrophosphate → Dihydropteroate + Diphosphate  (cytosol)
   Genes: E2348C_RS18550

5. Dihydrofolate synthase (DHFS), EC 6.3.2.12, 6.3.2.17
   ATP + Dihydropteroate + L-Glutamate → ADP + 7,8-Dihydrofolate + H+ + Phosphate  (cytosol)
   Genes: E2348C_RS13150

6. Dihydrofolate reductase (DHFR), EC 1.5.1.3
   7,8-Dihydrofolate + H+ + NADPH ⇌ NADP+ + 5,6,7,8-Tetrahydrofolate  (cytosol)
   Genes: E2348C_RS09050 or folA [E2348C_RS00255]

7. 1-deoxy-D-xylulose 5-phosphate synthase (DXPS), EC 2.2.1.7
   Glyceraldehyde 3-phosphate + H+ + Pyruvate → CO2 + 1-deoxy-D-xylulose 5-phosphate  (cytosol)
   Genes: E2348C_RS01865

8. 1-deoxy-D-xylulose reductoisomerase (DXPRIi), EC 1.1.1.267
   1-deoxy-D-xylulose 5-phosphate + H+ + NADPH → 2-C-methyl-D-erythritol 4-phosphate + NADP+  (cytosol)
   Genes: E2348C_RS00920

9. 2-C-methyl-D-erythritol 4-phosphate cytidylyltransferase (MEPCT), EC 2.7.7.60
   2-C-methyl-D-erythritol 4-phosphate + CTP + H+ → 4-(cytidine 5'-diphospho)-2-C-methyl-D-erythritol + Diphosphate  (cytosol)
   Genes: E2348C_RS16185

10. 4-(cytidine 5'-diphospho)-2-C-methyl-D-erythritol kinase (CDPMEK), EC 2.7.1.148
   4-(cytidine 5'-diphospho)-2-C-methyl-D-erythritol + ATP → 2-phospho-4-(cytidine 5'-diphospho)-2-C-methyl-D-erythritol + ADP + H+  (cytosol)
   Genes: E2348C_RS07085

11. 2-C-methyl-D-erythritol 2,4-cyclodiphosphate synthase (MECDPS), EC 4.6.1.12
   2-phospho-4-(cytidine 5'-diphospho)-2-C-methyl-D-erythritol → 2-C-methyl-D-erythritol 2,4-cyclodiphosphate + CMP  (cytosol)
   Genes: E2348C_RS16180

12. 2C-methyl-D-erythritol 2,4 cyclodiphosphate dehydratase (MECDPDH5)
   2-C-methyl-D-erythritol 2,4-cyclodiphosphate + 2 Flavodoxin reduced + H+ → 2 Flavodoxin semi oxidized + 1-hydroxy-2-methyl-2-(E)-butenyl 4-diphosphate + H2O  (cytosol)
   Genes: (E2348C_RS16890 and E2348C_RS14995) or (E2348C_RS03055 and E2348C_RS14995)

13. 1-hydroxy-2-methyl-2-(E)-butenyl 4-diphosphate reductase (dmpp) (DMPPS), EC 1.17.1.2
   1-hydroxy-2-methyl-2-(E)-butenyl 4-diphosphate + H+ + NADH → Dimethylallyl diphosphate + H2O + NAD+  (cytosol)
   Genes: E2348C_RS00145

14. Dimethylallyltranstransferase (DMATT), EC 2.5.1.1
   Dimethylallyl diphosphate + Isopentenyl diphosphate → Geranyl diphosphate + Diphosphate  (cytosol)
   Genes: E2348C_RS01870

15. Geranyltranstransferase (GRTT), EC 2.5.1.10
   Geranyl diphosphate + Isopentenyl diphosphate → Farnesyl diphosphate + Diphosphate  (cytosol)
   Genes: E2348C_RS01870

16. Heme O synthase (HEMEOS), EC 2.5.1.-
   Farnesyl diphosphate + H2O + Protoheme → Heme O + Diphosphate  (cytosol)
   Genes: E2348C_RS01905

17. Octaprenyl pyrophosphate synthase (OCTDPS), EC 2.5.1.90
   Farnesyl diphosphate + 5 Isopentenyl diphosphate → All-trans-Octaprenyl diphosphate + 5 Diphosphate  (cytosol)
   Genes: E2348C_RS18600

18. 1,4-dihydroxy-2-naphthoate octaprenyltransferase (DHNAOT4), EC 2.5.1.74
   1,4-Dihydroxy-2-naphthoate + H+ + All-trans-Octaprenyl diphosphate → 2-Demethylmenaquinol 8 + CO2 + Diphosphate  (cytosol)
   Genes: E2348C_RS22745

19. S-adenosylmethione:2-demthylmenaquinole methyltransferase (menaquinone 8) (AMMQLT8), EC 2.1.1.163
   2-Demethylmenaquinol 8 + S-Adenosyl-L-methionine → S-Adenosyl-L-homocysteine + H+ + Menaquinol 8  (cytosol)
   Genes: E2348C_RS22255

20. Hydroxybenzoate octaprenyltransferase (HBZOPT), EC 2.5.1.39
   4-Hydroxybenzoate + All-trans-Octaprenyl diphosphate → 3-Octaprenyl-4-hydroxybenzoate + Diphosphate  (cytosol)
   Genes: E2348C_RS23455

21. Octaprenyl-hydroxybenzoate decarboxylase (OPHBDC), EC 4.1.1.98
   3-Octaprenyl-4-hydroxybenzoate + H+ → 2-Octaprenylphenol + CO2  (cytosol)
   Genes: E2348C_RS22295 and E2348C_RS13130

22. 2-Octaprenylphenol hydroxylase (anaerobic) (OPHHX3)
   2-Octaprenylphenol + 2 ATP + 3 H2O + NAD+ → 2-Octaprenyl-6-hydroxyphenol + 2 ADP + 3 H+ + NADH + 2 Phosphate  (cytosol)

23. 2-octaprenyl-6-hydroxyphenol methylase (OHPHM), EC 2.1.1.222
   2-Octaprenyl-6-hydroxyphenol + S-Adenosyl-L-methionine → 2-Octaprenyl-6-methoxyphenol + S-Adenosyl-L-homocysteine + H+  (cytosol)
   Genes: E2348C_RS12740

24. 2-octaprenyl-6-methoxyphenol hydroxylase (anaerobic) (OMPHHX3)
   2-Octaprenyl-6-methoxyphenol + 2 ATP + 3 H2O + NAD+ → 2-Octaprenyl-6-methoxy-1,4-benzoquinol + 2 ADP + 3 H+ + NADH + 2 Phosphate  (cytosol)

25. 2-Octaprenyl-6-methoxy-benzoquinol methylase (OMBZLM), EC 2.1.1.201
   2-Octaprenyl-6-methoxy-1,4-benzoquinol + S-Adenosyl-L-methionine → 2-Octaprenyl-3-methyl-6-methoxy- 1,4-benzoquinol + S-Adenosyl-L-homocysteine + H+  (cytosol)
   Genes: E2348C_RS22255

26. 2-Octaprenyl-3-methyl-6-methoxy-1,4-benzoquinol hydroxylase (anaerobic) (OMMBLHX3)
   2-Octaprenyl-3-methyl-6-methoxy- 1,4-benzoquinol + 2 ATP + 3 H2O + NAD+ → 2-Octaprenyl-3-methyl-5-hydroxy-6-methoxy-1,4-benzoquinol + 2 ADP + 3 H+ + NADH + 2 Phosphate  (cytosol)

27. 3-Dimethylubiquinonol 3-methyltransferase (DMQMT), EC 2.1.1.64
   2-Octaprenyl-3-methyl-5-hydroxy-6-methoxy-1,4-benzoquinol + S-Adenosyl-L-methionine → S-Adenosyl-L-homocysteine + H+ + Ubiquinol-8  (cytosol)
   Genes: E2348C_RS12740

28. 2-Octaprenyl-3-methyl-6-methoxy-1,4-benzoquinol hydroxylase (OMMBLHX)
   2-Octaprenyl-3-methyl-6-methoxy- 1,4-benzoquinol + 0.5 O2 → 2-Octaprenyl-3-methyl-5-hydroxy-6-methoxy-1,4-benzoquinol  (cytosol)
   Genes: ubiF [E2348C_RS02915]

29. 2-octaprenyl-6-methoxyphenol hydroxylase (OMPHHX)
   2-Octaprenyl-6-methoxyphenol + 0.5 O2 → 2-Octaprenyl-6-methoxy-1,4-benzoquinol  (cytosol)
   Genes: E2348C_RS16945

30. 2-Octaprenylphenol hydroxylase (OPHHX)
   2-Octaprenylphenol + 0.5 O2 → 2-Octaprenyl-6-hydroxyphenol  (cytosol)
   Genes: ubiB [E2348C_RS22265]

31. Undecaprenyl diphosphate synthase (UDCPDPS), EC 2.5.1.31
   Farnesyl diphosphate + 8 Isopentenyl diphosphate → 8 Diphosphate + Undecaprenyl diphosphate  (cytosol)
   Genes: E2348C_RS00925

32. Isopentenyl-diphosphate D-isomerase (IPDDI), EC 5.3.3.2
   Isopentenyl diphosphate ⇌ Dimethylallyl diphosphate  (cytosol)
   Genes: E2348C_RS16860

33. 1-hydroxy-2-methyl-2-(E)-butenyl 4-diphosphate reductase (ipdp) (IPDPS), EC 1.17.1.2
   1-hydroxy-2-methyl-2-(E)-butenyl 4-diphosphate + H+ + NADH → H2O + Isopentenyl diphosphate + NAD+  (cytosol)
   Genes: E2348C_RS00145

34. 2C-methyl-D-erythritol 2,4 cyclodiphosphate dehydratase (MECDPDH2)
   2-C-methyl-D-erythritol 2,4-cyclodiphosphate + NADH → 1-hydroxy-2-methyl-2-(E)-butenyl 4-diphosphate + H2O + NAD+  (cytosol)
   Genes: E2348C_RS14995

35. Pyridoxine 5'-phosphate synthase (PDX5PS)
   1-deoxy-D-xylulose 5-phosphate + NAD+ + O-Phospho-4-hydroxy-L-threonine → CO2 + 2 H2O + H+ + NADH + Pyridoxine 5'-phosphate + Phosphate  (cytosol)
   Genes: E2348C_RS00285 and E2348C_RS15220

36. Pyridoxine 5'-phosphate oxidase (anaerboic (PDX5PO2)
   NAD+ + Pyridoxine 5'-phosphate → H+ + NADH + Pyridoxal 5'-phosphate  (cytosol)

37. Alanine transaminase (ALATA_L2)
   L-Alanine + Pyridoxal 5'-phosphate → Pyridoxamine 5'-phosphate + Pyruvate  (cytosol)
   Genes: E2348C_RS04610 or E2348C_RS15145

38. Hypothetical enyme (HYPOE), EC 3.1.3.74
   H2O + Pyridoxamine 5'-phosphate → Phosphate + Pyridoxamine  (cytosol)

39. Pyridoxamine kinase (PYDAMK), EC 2.7.1.35
   ATP + Pyridoxamine → ADP + H+ + Pyridoxamine 5'-phosphate  (cytosol)
   Genes: pdxK [E2348C_RS13980]

40. Pyridoxamine 5'-phosphate oxidase (PYAM5PO), EC 1.4.3.5
   H2O + O2 + Pyridoxamine 5'-phosphate → Hydrogen peroxide + Ammonium + Pyridoxal 5'-phosphate  (cytosol)
   Genes: E2348C_RS09225

41. D-alanine transaminase (ALATA_D2)
   D-Alanine + Pyridoxal 5'-phosphate → Pyridoxamine 5'-phosphate + Pyruvate  (cytosol)
   Genes: E2348C_RS15145 or E2348C_RS04610

42. Pyridoxal 5-phosphate phosphatase (PYDXPP), EC 3.1.3.74
   H2O + Pyridoxal 5'-phosphate → Phosphate + Pyridoxal  (cytosol)
   Genes: E2348C_RS02000 or E2348C_RS22145 or E2348C_RS03455

43. Pyridoxal kinase (PYDXK), EC 2.7.1.35
   ATP + Pyridoxal → ADP + H+ + Pyridoxal 5'-phosphate  (cytosol)
   Genes: E2348C_RS09215 or pdxK [E2348C_RS13980]

44. Pyridoxine 5-phosphate phosphatase (PDXPP), EC 3.1.3.74
   H2O + Pyridoxine 5'-phosphate → Phosphate + Pyridoxine  (cytosol)
   Genes: E2348C_RS03455

45. Pyridoxine kinase (PYDXNK), EC 2.7.1.35
   ATP + Pyridoxine → ADP + H+ + Pyridoxine 5'-phosphate  (cytosol)
   Genes: pdxK [E2348C_RS13980]

46. Pyridoxine 5'-phosphate oxidase (PDX5POi), EC 1.4.3.5
   O2 + Pyridoxine 5'-phosphate → Hydrogen peroxide + Pyridoxal 5'-phosphate  (cytosol)
   Genes: E2348C_RS09225

47. Thiazole phosphate synthesis (THZPSN3)
   ATP + Dehydroglycine + 1-deoxy-D-xylulose 5-phosphate + H+ + IscS with bound sulfur + NADPH → 4-Methyl-5-(2-phosphoethyl)-thiazole + AMP + CO2 + 2 H2O + IscS sulfur acceptor protein + NADP+ + Diphosphate  (cytosol)
   Genes: E2348C_RS15070 and E2348C_RS23125 and E2348C_RS23110 and E2348C_RS01880 and E2348C_RS23120

48. Thiamine-phosphate diphosphorylase (TMPPP), EC 2.5.1.3
   2-Methyl-4-amino-5-hydroxymethylpyrimidine diphosphate + 4-Methyl-5-(2-phosphoethyl)-thiazole + H+ → Diphosphate + Thiamin monophosphate  (cytosol)
   Genes: E2348C_RS23130

49. Thiamine-phosphate kinase (TMPK), EC 2.7.4.16
   ATP + Thiamin monophosphate → ADP + Thiamine diphosphate  (cytosol)
   Genes: E2348C_RS01850

50. Thiamin pyrophosphatase (TDP), EC 3.6.1.-, 3.6.1.15
   H2O + Thiamine diphosphate → H+ + Phosphate + Thiamin monophosphate  (cytosol)
   Genes: E2348C_RS06785

51. ThDP adenylyl transferase (ThDPAT), EC 2.7.7
   ADP + H+ + Thiamine diphosphate → Adenosine thiamine triphosphate + Phosphate  (cytosol)

52. ISC Cysteine desulfuration (ICYSDS)
   L-Cysteine + IscS sulfur acceptor protein → L-Alanine + IscS with bound sulfur  (cytosol)
   Genes: E2348C_RS15070

53. 8-amino-7-oxononanoate synthase (AOXSr2), EC 2.3.1.47
   L-Alanine + Pimeloyl-[acyl-carrier protein] → 8-Amino-7-oxononanoate + Acyl carrier protein + CO2  (cytosol)
   Genes: E2348C_RS03900

54. Adenosylmethionine-8-amino-7-oxononanoate transaminase (AMAOTr), EC 2.6.1.62
   8-Amino-7-oxononanoate + S-Adenosyl-L-methionine ⇌ S-Adenosyl-4-methylthio-2-oxobutanoate + 7,8-Diaminononanoate  (cytosol)
   Genes: E2348C_RS03890

55. Dethiobiotin synthase (DBTS), EC 6.3.3.3
   ATP + CO2 + 7,8-Diaminononanoate → ADP + Dethiobiotin + 3 H+ + Phosphate  (cytosol)
   Genes: E2348C_RS03910

56. Biotin synthase (BTS5)
   [2Fe-2S] iron-sulfur cluster + S-Adenosyl-L-methionine + Dethiobiotin → [2Fe-1S] desulfurated iron-sulfur cluster + Biotin + 5'-Deoxyadenosine + H+ + L-Methionine  (cytosol)
   Genes: E2348C_RS03895

57. ISC [2Fe-2S] regeneration (I2FE2SR)
   [2Fe-1S] desulfurated iron-sulfur cluster + IscS with bound sulfur + IscU scaffold protein → 4 H+ + IscS sulfur acceptor protein + IscU with bound [2Fe-2S] cluster  (cytosol)
   Genes: E2348C_RS15070 and E2348C_RS15065

58. ISC [2Fe-2S] Synthesis II (I2FE2SS2)
   FADH2 + 2 Fe2+ + 2 IscS with bound sulfur + IscU with bound [2Fe-2S] cluster → FAD + 6 H+ + 2 IscS sulfur acceptor protein + IscU with two bound [2Fe-2S] clusters  (cytosol)
   Genes: E2348C_RS22030 and E2348C_RS15070 and E2348C_RS15065

59. ISC [4Fe-4S] Reduction (I4FE4SR)
   FADH2 + 2 H+ + IscU with two bound [2Fe-2S] clusters → FAD + IscU with bound [4Fe-4S] cluster  (cytosol)
   Genes: E2348C_RS15065

60. ISC [4Fe-4S] Transfer (I4FE4ST)
   4 H+ + IscU with bound [4Fe-4S] cluster → [4Fe-4S] iron-sulfur cluster + IscU scaffold protein  (cytosol)
   Genes: E2348C_RS15060 and E2348C_RS15065

61. Iron-sulfur cluster damage (peroxide, spontaneous) (FESD1s)
   2 [4Fe-4S] iron-sulfur cluster + Hydrogen peroxide + 2 H+ → 2 [3Fe-4S] damaged iron-sulfur cluster + 2 Iron (Fe3+) + 2 H2O  (cytosol)
   Genes: none (spontaneous)

62. Iron-sulfur cluster repair (FESR)
   [3Fe-4S] damaged iron-sulfur cluster + Fe2+ → [4Fe-4S] iron-sulfur cluster  (cytosol)
   Genes: E2348C_RS24440

63. Iron-sulfur cluster damage (nitrous oxide, spontaneous) (FESD2s)
   2 [4Fe-4S] iron-sulfur cluster + 2 H+ + 2 Nitric oxide → 2 [3Fe-4S] damaged iron-sulfur cluster + 2 Iron (Fe3+) + H2O + Nitrous oxide  (cytosol)
   Genes: none (spontaneous)

64. Fe(III) reduction (FE3Ri)
   FADH2 + 2 Iron (Fe3+) → FAD + 2 Fe2+ + 2 H+  (cytosol)
   Genes: E2348C_RS22300

65. Ferrochelatase (FCLT), EC 4.99.1.1
   Fe2+ + Protoporphyrin → 2 H+ + Protoheme  (cytosol)
   Genes: E2348C_RS02150

66. ISC [2Fe-2S] Synthesis (I2FE2SS)
   FADH2 + 2 Fe2+ + 2 IscS with bound sulfur + IscU scaffold protein → FAD + 6 H+ + 2 IscS sulfur acceptor protein + IscU with bound [2Fe-2S] cluster  (cytosol)
   Genes: E2348C_RS22030 and E2348C_RS15070 and E2348C_RS15065

67. ISC [2Fe-2S] Transfer (I2FE2ST)
   4 H+ + IscU with bound [2Fe-2S] cluster → [2Fe-2S] iron-sulfur cluster + IscU scaffold protein  (cytosol)
   Genes: E2348C_RS15060 and E2348C_RS15065

68. SUF [2Fe-2S] Synthesis (S2FE2SS)
   ATP + FADH2 + 2 Fe2+ + H2O + SufBCD scaffold complex + 2 SufSE with bound sulfur → ADP + FAD + 7 H+ + Phosphate + SufBCD with bound [2Fe-2S] cluster + 2 SufSE sulfur acceptor complex  (cytosol)
   Genes: E2348C_RS22030 and E2348C_RS09455 and E2348C_RS09450 and E2348C_RS09445 and E2348C_RS09435 and E2348C_RS09440

69. SUF [2Fe-2S] Transfer (S2FE2ST)
   4 H+ + SufBCD with bound [2Fe-2S] cluster → [2Fe-2S] iron-sulfur cluster + SufBCD scaffold complex  (cytosol)
   Genes: E2348C_RS09460 and E2348C_RS09455 and E2348C_RS09450 and E2348C_RS09445

70. SUF [2Fe-2S] regeneration (S2FE2SR)
   [2Fe-1S] desulfurated iron-sulfur cluster + ATP + H2O + SufBCD scaffold complex + SufSE with bound sulfur → ADP + 5 H+ + Phosphate + SufBCD with bound [2Fe-2S] cluster + SufSE sulfur acceptor complex  (cytosol)
   Genes: E2348C_RS09455 and E2348C_RS09450 and E2348C_RS09445 and E2348C_RS09435 and E2348C_RS09440

71. SUF [2Fe-2S] Synthesis II (S2FE2SS2)
   ATP + FADH2 + 2 Fe2+ + H2O + SufBCD with bound [2Fe-2S] cluster + 2 SufSE with bound sulfur → ADP + FAD + 7 H+ + Phosphate + SufBCD with two bound [2Fe-2S] clusters + 2 SufSE sulfur acceptor complex  (cytosol)
   Genes: E2348C_RS22030 and E2348C_RS09455 and E2348C_RS09450 and E2348C_RS09445 and E2348C_RS09435 and E2348C_RS09440

72. SUF [4Fe-4S] Reduction (S4FE4SR)
   FADH2 + 2 H+ + SufBCD with two bound [2Fe-2S] clusters → FAD + SufBCD with bound [4Fe-4S] cluster  (cytosol)
   Genes: E2348C_RS09455 and E2348C_RS09450 and E2348C_RS09445

73. SUF [4Fe-4S] Transfer (S4FE4ST)
   4 H+ + SufBCD with bound [4Fe-4S] cluster → [4Fe-4S] iron-sulfur cluster + SufBCD scaffold complex  (cytosol)
   Genes: E2348C_RS09460 and E2348C_RS09455 and E2348C_RS09450 and E2348C_RS09445

74. Lipoate synthase (LIPOS)
   [4Fe-4S] iron-sulfur cluster + 2 S-Adenosyl-L-methionine + H+ + NAD+ + Octanoate (protein bound) → [2Fe-2S] iron-sulfur cluster + 2 5'-Deoxyadenosine + 2 Fe2+ + Lipoate (protein bound) + 2 L-Methionine + NADH  (cytosol)
   Genes: E2348C_RS02775

75. 5'-deoxyadenosine nuclosidase (5DOAN)
   5'-Deoxyadenosine + H2O → 5'-deoxyribose + Adenine  (cytosol)
   Genes: E2348C_RS00855

76. Sirohydrochlorin ferrochelatase (SHCHF), EC 4.99.1.4
   Fe2+ + Sirohydrochlorin → 3 H+ + Siroheme  (cytosol)
   Genes: E2348C_RS19425

77. SUF Cysteine desulfuration (SCYSDS)
   L-Cysteine + SufSE sulfur acceptor complex → L-Alanine + SufSE with bound sulfur  (cytosol)
   Genes: E2348C_RS09435 and E2348C_RS09440

78. MoaD sulfuration (nadh, assumed) (MOADSUx)
   IscS with bound sulfur + MoaD Protein with bound AMP + NADH → AMP + IscS sulfur acceptor protein + MoaD Protein with thiocarboxylate + NAD+  (cytosol)
   Genes: E2348C_RS15070 and moaD [E2348C_RS03945]

79. Molybdopterin synthase (MPTS)
   Cyclic pyranopterin monophosphate + Copper + 2 MoaD Protein with thiocarboxylate → 5 H+ + 2 MoaD Protein with carboxylate + Molybdopterin  (cytosol)
   Genes: moaD [E2348C_RS03945] and moaE [E2348C_RS03950]

80. Molybdopterin synthase sulfurylase (MPTSS)
   ATP + H+ + MoaD Protein with carboxylate → MoaD Protein with bound AMP + Diphosphate  (cytosol)
   Genes: E2348C_RS04165

81. Molybdopterin adenylyltransferase (MPTAT), EC 2.7.7.75
   ATP + H+ + Molybdopterin → Adenylated molybdopterin + Diphosphate  (cytosol)
   Genes: E2348C_RS00050

82. Bis-molybdenum cofactor synthase (BMOCOS)
   Molybdenum cofactor + Adenylated molybdopterin → AMP + Bis-molybdenum cofactor + Copper  (cytosol)
   Genes: E2348C_RS04170

83. Bis-molybdopterin guanine dinucleotide synthase (single GDP) (BMOGDS1)
   Bis-molybdenum cofactor + GTP + H+ → Bis-molybdopterin mono-guanine dinucleotide + Diphosphate  (cytosol)
   Genes: mobA [E2348C_RS22365] or (mobA [E2348C_RS22365] and E2348C_RS22360)

84. Bis-molybdopterin guanine dinucleotide synthase (BMOGDS2)
   Bis-molybdopterin mono-guanine dinucleotide + GTP + H+ → Bis-molybdopterin guanine dinucleotide + Diphosphate  (cytosol)
   Genes: mobA [E2348C_RS22365] or (mobA [E2348C_RS22365] and E2348C_RS22360)

85. Tungsten bispterin cofactor synthase (BWCOS)
   Adenylated molybdopterin + Tungsten binding cofactor → AMP + Tungsten bispterin cofactor + Copper  (cytosol)
   Genes: E2348C_RS04170

86. Tungsten bispterin guanine dinucleotide synthase (single GDP) (BWCOGDS1)
   Tungsten bispterin cofactor + GTP + H+ → Tungsten bispterin cofactor mono-guanine dinucleotide + Diphosphate  (cytosol)
   Genes: mobA [E2348C_RS22365] or (mobA [E2348C_RS22365] and E2348C_RS22360)

87. Tungsten bispterin guanine dinucleotide synthase (BWCOGDS2)
   Tungsten bispterin cofactor mono-guanine dinucleotide + GTP + H+ → Tungsten bispterin cofactor guanine dinucleotide + Diphosphate  (cytosol)
   Genes: mobA [E2348C_RS22365] or (mobA [E2348C_RS22365] and E2348C_RS22360)

88. Molybdenum cofactor synthase (MOCOS)
   2 H+ + Molybdate + Adenylated molybdopterin → AMP + Copper + H2O + Molybdenum cofactor  (cytosol)
   Genes: E2348C_RS04170

89. Molybdopterin guanine dinucleotide synthase (MOGDS)
   GTP + H+ + Molybdenum cofactor → Molybdopterin guanine dinucleotide + Diphosphate  (cytosol)
   Genes: mobA [E2348C_RS22365] or (mobA [E2348C_RS22365] and E2348C_RS22360)

90. Molybdopterin cytidine dinucleotide synthase (MOCDS)
   CTP + H+ + Molybdenum cofactor → Molybdopterin cytosine dinucleotide + Diphosphate  (cytosol)
   Genes: E2348C_RS16785

91. Tungsten pterin cofactor synthase (WCOS)
   2 H+ + Adenylated molybdopterin + Tungstate → AMP + Copper + H2O + Tungsten binding cofactor  (cytosol)
   Genes: E2348C_RS04170

92. Thiazole phosphate synthesis (THZPSN)
   ATP + L-Cysteine + 1-deoxy-D-xylulose 5-phosphate + L-Tyrosine → 4-Hydroxy-benzyl alcohol + 4-Methyl-5-(2-phosphoethyl)-thiazole + L-Alanine + AMP + CO2 + H2O + H+ + Diphosphate  (cytosol)
   Genes: E2348C_RS15070 and E2348C_RS23125 and (E2348C_RS23110 and E2348C_RS23115) and E2348C_RS01880 and E2348C_RS23120

93. Glutamyl-tRNA synthetase (GLUTRS), EC 6.1.1.17, 6.1.1.24
   ATP + L-Glutamate + TRNA (Glu) → AMP + L-Glutamyl-tRNA(Glu) + Diphosphate  (cytosol)
   Genes: E2348C_RS13880

94. Glutamyl-tRNA reductase (GLUTRR), EC 1.2.1.70
   L-Glutamyl-tRNA(Glu) + H+ + NADPH → L-Glutamate 1-semialdehyde + NADP+ + TRNA (Glu)  (cytosol)
   Genes: E2348C_RS07095

95. Glutamate-1-semialdehyde aminotransferase (G1SAT), EC 5.4.3.8
   L-Glutamate 1-semialdehyde ⇌ 5-Amino-4-oxopentanoate  (cytosol)
   Genes: E2348C_RS00830

96. Porphobilinogen synthase (PPBNGS), EC 4.2.1.24
   2 5-Amino-4-oxopentanoate → 2 H2O + H+ + Porphobilinogen  (cytosol)
   Genes: E2348C_RS01625

97. Hydroxymethylbilane synthase (HMBS), EC 2.5.1.61, 4.3.1.8
   H2O + 4 Porphobilinogen → Hydroxymethylbilane + 4 Ammonium  (cytosol)
   Genes: E2348C_RS22020

98. Uroporphyrinogen-III synthase (UPP3S), EC 4.2.1.75
   Hydroxymethylbilane → H2O + Uroporphyrinogen III  (cytosol)
   Genes: E2348C_RS22015

99. Uroporphyrinogen decarboxylase (uroporphyrinogen III) (UPPDC1), EC 4.1.1.37
   4 H+ + Uroporphyrinogen III → 4 CO2 + Coproporphyrinogen III  (cytosol)
   Genes: E2348C_RS23150

100. Coproporphyrinogen oxidase (O2 required) (CPPPGO), EC 1.3.3.3
   Coproporphyrinogen III + 2 H+ + O2 → 2 CO2 + 2 H2O + Protoporphyrinogen IX  (cytosol)
   Genes: E2348C_RS14065

101. Protoporphyrinogen oxidase (aerobic) (PPPGO), EC 1.3.3.4
   1.5 O2 + Protoporphyrinogen IX → 3 H2O + Protoporphyrin  (cytosol)
   Genes: hemG [E2348C_RS22330]

102. Protoporphyrinogen oxidase (anaerobic) (PPPGO3), EC 1.3.3.4
   3 Fumarate + Protoporphyrinogen IX → Protoporphyrin + 3 Succinate  (cytosol)
   Genes: hemG [E2348C_RS22330]

103. Oxygen Independent coproporphyrinogen-III oxidase (CPPPGO2), EC 1.3.98.3, 1.3.99.22
   2 S-Adenosyl-L-methionine + Coproporphyrinogen III → 2 CO2 + 2 5'-Deoxyadenosine + 2 L-Methionine + Protoporphyrinogen IX  (cytosol)
   Genes: E2348C_RS22415

104. Uroporphyrinogen methyltransferase (UPP3MT), EC 2.1.1.107
   2 S-Adenosyl-L-methionine + Uroporphyrinogen III → 2 S-Adenosyl-L-homocysteine + Dihydrosirohydrochlorin + H+  (cytosol)
   Genes: E2348C_RS22010 or E2348C_RS19425

105. Sirohydrochlorin dehydrogenase (NAD) (SHCHD2), EC 1.3.1.76
   Dihydrosirohydrochlorin + NAD+ → H+ + NADH + Sirohydrochlorin  (cytosol)
   Genes: E2348C_RS19425

106. Sirohydrochlorin cobaltochelatase (DSCLCOCH), EC 4.99.1.3
   Co2+ + Dihydrosirohydrochlorin → Cobalt-precorrin-2 + 2 H+  (cytosol)
   Genes: E2348C_RS19425